Automatic matches of the figure's words to Homo sapiens gene names (unchecked): INHBA, SMAD2, CDH1

Caption: LPS induces the upregulation of activin-A in recAMs, which can drive the EMT process by activating the TGF-β-SMAD signaling axis. Additionally, activin-A elicits a profibrotic positive feedback loop via synergy in the TGF-β/SMAD and Hippo pathway. ALK4, activin receptor-like kinase 4; α-SMA, alpha smooth muscle actin; EMT, epithelial-mesenchymal transition; LPS, lipopolysaccharide; recAM, recruited alveolar macrophage; SMAD, suppressor of mothers against decapentaplegic; TGF-β, transforming growth factor-β
Paper: Exacerbation of pulmonary fibrosis following acute lung injury via activin-A production by recruited alveolar macrophages. Ting Pan, et al. J Thorac Dis. 2024 Nov 14;16(11). PMC11635239, F8
Pathway figure: LPS induces the upregulation of activin-A in recAMs, which can drive the EMT process by activating the TGF-Beta-SMAD signaling axis
